Pigv, phosphatidylinositol glycan anchor biosynthesis, class V (Mus musculus)
============================================================

Lipid-related gene in the LIPID MAPS Proteome Database (LMP005850). Gene ID 230801. UniProt Q7TPN3.

Synonyms: B330013B03; D430024F16Rik
Alternate names: GPI mannosyltransferase 2; PIG-V; GPI-MT-II; GPI mannosyltransferase II; phosphatidylinositol glycan class V; phosphatidylinositol glycan, class V; phosphatidylinositol-glycan biosynthesis class V protein
Map Location: 4 D3 4
EC Number: 2.4.1.-
Function: Alpha-1,6-mannosyltransferase involved in glycosylphosphatidylinositol-anchor biosynthesis. Transfers the second mannose to the glycosylphosphatidylinositol during GPI precursor assembly (By similarity). {ECO:0000250}.
Pathway: Glycolipid biosynthesis; glycosylphosphatidylinositol- anchor biosynthesis.
Ptm: Not N-glycosylated. {ECO:0000250}.
Similarity: Belongs to the PIGV family. {ECO:0000305}.
Subcellular Location: Endoplasmic reticulum membrane {ECO:0000250}; Multi-pass membrane protein {ECO:0000250}.
KEGG pathways: Glycosylphosphatidylinositol(GPI)-anchor biosynthesis; Metabolic pathways
Reactome pathways: Synthesis of glycosylphosphatidylinositol (GPI)
GO function: mannosyltransferase activity (IEA)
GO process: GPI anchor biosynthetic process (IEA)
GO component: endoplasmic reticulum membrane (IEA); integral component of membrane (IEA)
Domains: GPI_Mannosyltransferase_2